A biosynthetic gene cluster
Organism: Streptomyces olindensis (NCBI taxon 358823)
Biosynthetic class: PKS
Locus: DQ280500.1
Annotation: completeness unknown, quality questionable.

Genes, in cluster order
- cosM (ABC00734.1; 122 aa, - strand): CosM
- cosL (ABC00735.1; 208 aa, - strand): CosL. predicted role: biosynthetic, additional; domains dTDP_sugar_isom
- cosk (ABC00725.1; 430 aa, - strand): CosK. predicted role: biosynthetic, additional; domains MGT
- cosS (ABC00736.1; 187 aa, + strand): CosS
- cosY (ABC00732.1; 325 aa, + strand): CosY. predicted role: biosynthetic, additional
- cosX (ABC00737.1; 117 aa, + strand): CosX
- cosB (ABC00726.1; 422 aa, + strand): CosB. predicted role: biosynthetic; domain order PKS_KS(Iterative-KS)
- cosC (ABC00728.1; 414 aa, + strand): CosC. predicted role: biosynthetic; domain order PKS_KS(Iterative-KS)
- cosE (ABC00733.1; 344 aa, + strand): CosE. predicted role: biosynthetic; domains ksIII
- cosF (ABC00730.1; 349 aa, + strand): CosF. predicted role: biosynthetic, additional; domain order PKS_AT
- cosT (ABC00727.1; 416 aa, + strand): CosT. predicted role: biosynthetic, additional; domains p450
- cosG (ABC00729.1; 426 aa, + strand): CosG. predicted role: biosynthetic, additional; domains MGT
- cosH (ABC00738.1; 327 aa, + strand): CosH. predicted role: biosynthetic, additional; domain order NAD_binding_4
- cosI (ABC00731.1; 329 aa, + strand): CosI. predicted role: transport

References: PMID 16810496

This cluster makes cosmomycin B (MIBiG BGC0000214).

Compounds
- cosmomycin B: C40H53NO14, 771.3466 Da; SMILES CC[C@@]1(O)CCC2=C(O)C3=C(C(O)=C2[C@H]1O[C@H]1C[C@@H]([C@H](O[C@H]2C[C@H](O)[C@H](O[C@H]4CC[C@H](O)[C@H](C)O4)[C@H](C)O2)[C@H](C)O1)N(C)C)C(=O)C1=C(C(O)=CC=C1)C3=O; bioactivity: cytotoxic; database ids npatlas:NPA013316